Pias1 (protein inhibitor of activated STAT, 1)
Rattus norvegicus, PhosphoSitePlus regulatory sites

Protein type: EC 6.3.2.-; Nuclear receptor co-regulator; SUMO LIGASE; SUMO conjugating system; SUMO ligase; Transcription, coactivator/corepressor
UniProt: A9UK05

Modified sites with a known effect (1):
- S503 phosphorylation: LSLPHQAsPVSRTPS | function: enzymatic activity, induced | process: transcription, inhibited | note: GADD45A expression | PMID 30849179
